Curated chemical-gene interactions, Comparative Toxicogenomics Database
Organism: Homo sapiens

Interactions in context:
- UGT1A9 gene polymorphism affects the susceptibility to the compound (PMID 22371894)

Effects on cell and tissue processes:
- the compound results in decreased viral genome integration into host DNA (PMID 22371894)

Compound: Raltegravir Potassium (MeSH D000068898)
